Reaction: Pyruvate + L-Aspartate 4-semialdehyde <-> H2O + (4S)-4-Hydroxy-2,3,4,5-tetrahydro-(2S)-dipicolinic acid (SABIO-RK)

Escherichia coli: 4-hydroxy-tetrahydrodipicolinate synthase (EC 4.3.3.7), dapA (P0A6L2). Source: The crystal structure of three site-directed mutants of Escherichia coli dihydrodipicolinate synthase: further evidence for a catalytic triad (PMID 15066435).
  Pyruvate + L-Aspartate 4-semialdehyde => H2O + (4S)-4-Hydroxy-2,3,4,5-tetrahydro-(2S)-dipicolinic acid; rate law Ping Pong; recombinant; 30 °C; kcat/Km(Pyruvate) 4.8e+05 ± 6e+04 M^-1 s^-1, kcat 124 ± 6.8 s^-1, kcat/Km(L-Aspartate 4-semialdehyde) 1.1e+06 ± 2e+05 M^-1 s^-1, Km(L-Aspartate 4-semialdehyde) 0.00011 ± 1e-05 M, Km(Pyruvate) 0.00026 ± 3e-05 M
  L-Aspartate 4-semialdehyde + Pyruvate => (4S)-4-Hydroxy-2,3,4,5-tetrahydro-(2S)-dipicolinic acid + H2O
  Pyruvate + L-Aspartate 4-semialdehyde => (4S)-4-Hydroxy-2,3,4,5-tetrahydro-(2S)-dipicolinic acid + H2O